# CYP7B1
Organism: Homo sapiens
Identifier: O75881
Protein name: Cytochrome P450 7B1

Regulation collected from pathway and interaction resources:
Signalling regulators without a cited paper, each inhibits CYP7B1: AR, SREBF1 [Wang]
AR (Androgen receptor) represses transcription of CYP7B1 [ExTRI, HTRIdb, SIGNOR, TRRUST, DoRothEA confidence D; PMID 16630558, 20610535]
SP1 (Transcription factor Sp1) induces transcription of CYP7B1 [DoRothEA-A, ExTRI, GEREDB, HTRI, HTRIdb, TRRUST, DoRothEA confidence A; PMID 11470525, 19729835]
FOXP3 (Forkhead box protein P3) regulates transcription of CYP7B1 [HTRIdb; PMID 20554955]
NR1H2 (Oxysterols receptor LXR-beta) represses transcription of CYP7B1 [TFactS; PMID 18055760]
NR1H3 (Oxysterols receptor LXR-alpha) represses transcription of CYP7B1 [ExTRI, GEREDB, TFactS; PMID 18055760]
PPARA (Peroxisome proliferator-activated receptor alpha) represses transcription of CYP7B1 [ExTRI, NTNU.Curated; PMID 19729835]
SP3 (Transcription factor Sp3) induces transcription of CYP7B1 [HTRI, HTRIdb, DoRothEA confidence D; PMID 11470525]
Small molecules without a cited paper, each acts on CYP7B1: 2733335, 5746 [CancerDrugsDB]

Intercellular roles and location: intracellular, receptor, transmembrane, transmembrane predicted